Pathway figure: Key proteins involved in the DNA damage response (DDR) following DNA double-strand breaks (DSBs)
Paper: A Preliminary Study: Human Fibroid Stro-1+/CD44+ Stem Cells Isolated From Uterine Fibroids Demonstrate Decreased DNA Repair and Genomic Integrity Compared to Adjacent Myometrial Stro-1+/CD44+ Cells. Lauren E. Prusinski Fernung, et al. Reprod Sci. 2019 May;26(5):619-638. PMC6728578, F9
Candidate Homo sapiens genes, from OCR of the figure and alias matching: RAD50, MRE11, H2AX, MDC1, ATR, BRCA1, ATM

Caption: Key proteins involved in the DNA damage response (DDR) following DNA double-strand breaks (DSBs). A simplified representation of the key protein involvement in the DDR that is initiated, amplified, and propagated in response to DNA DSBs and the outcomes of each signaling pathway. Color identifiers correspond to proteins categorized by the type (eg, gold indicates DNA damage mediators), while “P” designates a phosphorylated protein. Magenta “P” is indicative of ATM/ATR-mediated phosphorylation; light blue “P,” CHK2/CHK1-mediated phosphorylation.
